Reaction: ubiquinol-2 (MNXM13204) + orotate (MNXM235) = (S)-dihydroorotate (MNXM252) + ubiquinone-2 (MNXM723089)
Mass and charge balanced.
Compounds:
- ubiquinol-2 (MNXM13204; chebi:167578), C19H28O4, charge 0, SMILES COC1=C(O)C(C)=C(C/C=C(\C)CCC=C(C)C)C(O)=C1OC
- orotate (MNXM235; chebi:30839), C5H3N2O4, charge -1, SMILES O=C1C=C(C(=O)[O-])NC(=O)N1
- (S)-dihydroorotate (MNXM252; chebi:30864), C5H5N2O4, charge -1, SMILES O=C1C[C@@H](C(=O)[O-])NC(=O)N1
- ubiquinone-2 (MNXM723089; chebi:46372), C19H26O4, charge 0, SMILES COC1=C(OC)C(=O)C(C/C=C(\C)CCC=C(C)C)=C(C)C1=O

The same reaction in each source database:
- SABIO-RK: L-Dihydroorotate + Ubiquinone = Orotate + Ubiquinol

Names: dihydroorotate dehydrogenase (quinone)
EC numbers: 1.3.5.2 (dihydroorotate dehydrogenase (quinone))
Source identifiers: SABIO-RK 7221
MetaNetX MNXR144456
